Organism: Buchnera aphidicola subsp. Schizaphis graminum (strain Sg)

Sub-pathway: L-tryptophan from chorismate
Step 1 of 5: Anthranilate synthase component 1, gene trpE (BUsg_PT1), UniProt P42387, EC 4.1.3.27
  chorismate + L-glutamine = anthranilate + pyruvate + L-glutamate + H(+) [RHEA:21732]
  Cofactors: Mg(2+)
  Regulation: Feedback inhibited by tryptophan.
Step 1 of 5: Anthranilate synthase component 2, gene trpG (BUsg_PT2), UniProt P42388, EC 4.1.3.27
  chorismate + L-glutamine = anthranilate + pyruvate + L-glutamate + H(+) [RHEA:21732]
Step 2 of 5: Anthranilate phosphoribosyltransferase, gene trpD (BUsg_269), UniProt P42392, EC 2.4.2.18
  N-(5-phospho-beta-D-ribosyl)anthranilate + diphosphate = 5-phospho-alpha-D-ribose 1-diphosphate + anthranilate [RHEA:11768]
  Cofactors: Mg(2+)
  Function: Catalyzes the transfer of the phosphoribosyl group of 5-phosphorylribose-1-pyrophosphate (PRPP) to anthranilate to yield N-(5'-phosphoribosyl)-anthranilate (PRA).
  Evidence for the pathway: by sequence model
Step 3 of 5: Tryptophan biosynthesis protein TrpCF, gene trpC (BUsg_268), UniProt P42393, EC 4.1.1.48, 5.3.1.24
  N-(5-phospho-beta-D-ribosyl)anthranilate = 1-(2-carboxyphenylamino)-1-deoxy-D-ribulose 5-phosphate [RHEA:21540]
  1-(2-carboxyphenylamino)-1-deoxy-D-ribulose 5-phosphate + H(+) = (1S,2R)-1-C-(indol-3-yl)glycerol 3-phosphate + CO2 + H2O [RHEA:23476]
Step 4 of 5: Tryptophan biosynthesis protein TrpCF, gene trpC (BUsg_268), UniProt P42393, EC 4.1.1.48, 5.3.1.24
  N-(5-phospho-beta-D-ribosyl)anthranilate = 1-(2-carboxyphenylamino)-1-deoxy-D-ribulose 5-phosphate [RHEA:21540]
  1-(2-carboxyphenylamino)-1-deoxy-D-ribulose 5-phosphate + H(+) = (1S,2R)-1-C-(indol-3-yl)glycerol 3-phosphate + CO2 + H2O [RHEA:23476]
  Function: Bifunctional enzyme that catalyzes two sequential steps of tryptophan biosynthetic pathway. The first reaction is catalyzed by the isomerase, coded by the TrpF domain; the second reaction is catalyzed by the synthase, coded by the TrpC domain (By similarity).
Step 5 of 5: Tryptophan synthase alpha chain, gene trpA (BUsg_266), UniProt P42389, EC 4.2.1.20
  (1S,2R)-1-C-(indol-3-yl)glycerol 3-phosphate + L-serine = D-glyceraldehyde 3-phosphate + L-tryptophan + H2O [RHEA:10532]
  Evidence for the pathway: by sequence model
Step 5 of 5: Tryptophan synthase beta chain, gene trpB (BUsg_267), UniProt P42391, EC 4.2.1.20
  (1S,2R)-1-C-(indol-3-yl)glycerol 3-phosphate + L-serine = D-glyceraldehyde 3-phosphate + L-tryptophan + H2O [RHEA:10532]
  Cofactors: pyridoxal 5'-phosphate

Pathway: L-tryptophan biosynthesis (amino-acid biosynthesis) in Buchnera aphidicola subsp. Schizaphis graminum (strain Sg).
